A lipid-related gene of Danio rerio (LIPID MAPS Proteome Database).

Ptm: Topaquinone (TPQ) is generated by copper-dependent autoxidation of a specific tyrosyl residue.
Similarity: Belongs to the copper/topaquinone oxidase family.
GO function: copper ion binding (IEA); primary amine oxidase activity (IEA); quinone binding (IEA)
GO process: amine metabolic process (IEA)
Domains: Cu_amine_oxidase; Cu_amine_oxidase_C; Cu_amine_oxidase_N-reg; Cu_amine_oxidase_N2; Cu_amine_oxidase_N2/3; Cu_amine_oxidase_N3

Name of this entry: aoc1, amine oxidase, copper containing 1 (Danio rerio).